Candidate Homo sapiens genes, from OCR of the figure and alias matching: TBK1, IRF3, MAVS, TRAF3, TRIM25, IFNAR1, TYK2, JAK1, STAT1, STAT2, IRF9

Caption: Innate immune signaling pathways activated during coronavirus infection. Viral RNA stimulation of the RIG-I/MDA5 pathway activates the downstream IRF3 and NF-κB pathways to induce IFN-I production. IFN-I members (such as β) then bind the IFNAR1 receptor and trigger the Jak/Stat pathway and the expression of ISGs in neighboring cells []. Coronavirus proteins have evolved ways to target components of these signaling pathways to prevent the interferon response. PLpro, nsp13, and nsp16 interfere with MDA5 activation. PLpro, nsp6, N, nsp12, ORF3b, and ORF6 interfere with IRF3 activation. NF-κB activation is inhibited by nsp13 and ORF9c, and Jak/Stat activation is suppressed by ORF3a. Coronavirus proteins also interfere with host cellular processes; for example, nsp1, nsp10, nsp14, and N block translation, and ORF5 blocks nuclear trafficking.
Paper: The Evolutionary Dance between Innate Host Antiviral Pathways and SARS-CoV-2. Saba R. Aliyari, et al. Pathogens. 2022 May;11(5):538. PMC9147806, F3
Pathway figure: Evolutionary Dance between Innate Host Antiviral Pathways and SARS-CoV-2
